Pathway: isopentenyl diphosphate biosynthesis via DXP pathway
Organism: Geotalea uraniireducens (strain Rf4) (Geobacter uraniireducens)

Class: Isoprenoid biosynthesis

Sub-pathway: isopentenyl diphosphate from 1-deoxy-D-xylulose 5-phosphate
Step 1 of 6: 1-deoxy-D-xylulose 5-phosphate reductoisomerase, gene dxr (Gura_3727), UniProt A5G7W2, EC 1.1.1.267
  1-deoxy-D-xylulose 5-phosphate + NADPH + H(+) => 2-C-methyl-D-erythritol 4-phosphate + NADP(+) [RHEA:13717]
  Cofactors: Mg(2+), Mn(2+)
  Evidence for the pathway: by sequence model
Step 2 of 6: 2-C-methyl-D-erythritol 4-phosphate cytidylyltransferase, gene ispD (Gura_4163), UniProt A5G938, EC 2.7.7.60
  2-C-methyl-D-erythritol 4-phosphate + CTP + H(+) = 4-CDP-2-C-methyl-D-erythritol + diphosphate [RHEA:13429]
  Function: Catalyzes the formation of 4-diphosphocytidyl-2-C-methyl-D-erythritol from CTP and 2-C-methyl-D-erythritol 4-phosphate (MEP).
  Evidence for the pathway: by sequence model
Step 3 of 6: 4-diphosphocytidyl-2-C-methyl-D-erythritol kinase, gene ispE (Gura_3683), UniProt A5G7R8, EC 2.7.1.148
  4-CDP-2-C-methyl-D-erythritol + ATP = 4-CDP-2-C-methyl-D-erythritol 2-phosphate + ADP + H(+) [RHEA:18437]
  Evidence for the pathway: by sequence model
Step 4 of 6: 2-C-methyl-D-erythritol 2,4-cyclodiphosphate synthase, gene ispF (Gura_4164), UniProt A5G939, EC 4.6.1.12
  4-CDP-2-C-methyl-D-erythritol 2-phosphate = 2-C-methyl-D-erythritol 2,4-cyclic diphosphate + CMP [RHEA:23864]
  Cofactors: a divalent metal cation
  Function: Involved in the biosynthesis of isopentenyl diphosphate (IPP) and dimethylallyl diphosphate (DMAPP), two major building blocks of isoprenoid compounds. Catalyzes the conversion of 4-diphosphocytidyl-2-C-methyl-D-erythritol 2-phosphate (CDP-ME2P) to 2-C-methyl-D-erythritol 2,4-cyclodiphosphate (ME-CPP) with a corresponding release of cytidine 5-monophosphate (CMP).
  Evidence for the pathway: by sequence model
Step 6 of 6: 4-hydroxy-3-methylbut-2-enyl diphosphate reductase, gene ispH (Gura_1466), UniProt A5GE10, EC 1.17.7.4
  isopentenyl diphosphate + 2 oxidized [2Fe-2S]-[ferredoxin] + H2O = (2E)-4-hydroxy-3-methylbut-2-enyl diphosphate + 2 reduced [2Fe-2S]-[ferredoxin] + 2 H(+) [RHEA:24488]
  dimethylallyl diphosphate + 2 oxidized [2Fe-2S]-[ferredoxin] + H2O = (2E)-4-hydroxy-3-methylbut-2-enyl diphosphate + 2 reduced [2Fe-2S]-[ferredoxin] + 2 H(+) [RHEA:24825]
  Cofactors: [4Fe-4S] cluster
  Evidence for the pathway: by sequence model
